SEED subsystem: Putrescine utilization pathways

Putrescine is present in virtually all living cells, from bacteria to eukaryotes and is essential for cell structure and physiology [1,2]. It can bind to nucleic acids, stabilize membrane and stimulate activity of several enzymes [24]. The intracellular putrescine deficiency leads to poor cell growth rate and survival [5]. On the other hand, despite the proved necessity of intracellular polyamine for cellular metabolism, polyamine accumulation can lead to inhibition of cellular growth and protein synthesis (Samsonova et al., 2005). Thus, it is clear that the cell mechanisms for maintenance of the optimum intracellular putrescine contents at normal environment as well as at stress conditions should exist. According to the current data, steady state concentration of the intracellular putrescine in Escherichia coli is generally mediated by specific influx/effux transport systems [see SS: Polyamine Metabolism] and by coupling action of putrescine synthesis from arginine or ornithine [see SS: Arginine and Ornithine Degradation] and its degradation [this SS]. There are two routs of putrescine degradation to gamma-aminobutyric acid (GABA, see diagram):
(1) via putrescine:a-ketoglutarate aminotransferase (PAT) and gamma-aminobutyraldehyde dehydrogenase (ABADH) (Shaibe et al., 1985)
(2) via gamma-glutamylated intermediates (Kurihara et al., 2005)

The first pathway has been elucidated over 20 years ago. In it putrescine is converted to gamma-aminobutyraldehyde by putrescine transaminase and then to be oxidized to gamma-aminobutyrate (GABA) by aminobutyraldehyde dehydrogenase (Shaibe et al., 1985). However, genes encoding these enzymes have been identified only recently (Samsonova et al., 2005;

The second bacterial putrescine utilization pathway has been discovered recently. This novel pathway involves six sequential steps as follows: 1) import of putrescine; 2) ATP-dependent gamma-glutamylation of putrescine; 3) oxidization of gamma-glutamylputrescine; 4) dehydrogenation of gamma-glutamyl-gamma-aminobutyraldehyde; 5) hydrolysis of the gamma-glutamyl linkage of gamma-glutamyl-gamma-aminobutyrate; and 6) transamination of gamma-aminobutyrate to form the final product of this pathway, succinate semialdehyde, which is the precursor of succinate (Kurihara et al., 2005). Genes, encoding these enzymes, as well as a putrescine importer, and a transcriptional regulator are invariably localized in a cluster.

GABA produced in either pathway is converted to succinate semialdehyde by GABA aminotransferase (gabaT) and is then oxidized to succinate by succinate semialdehyde dehydrogenase [SSADH or SSADH(P)]. See SS: Gamma-aminobutyrate (GABA) metabolism for further details.


References:

1. Shaibe E, Metzer E, Halpern YS. 1985. Metabolic pathway for the utilization of L-arginine, L-ornithine, agmatine, and putrescine as nitrogen sources in Escherichia coli K-12. J Bacteriol, 163(3):933-7.

2. Kurihara S, Oda S, Kato K, Kim HG, Koyanagi T, Kumagai H, Suzuki H. 2005. A novel putrescine utilization pathway involves gamma-glutamylated intermediates of Escherichia coli K-12. J Biol Chem, 280(6):4602-8

3. Samsonova NN, Smirnov SV, Novikova AE, Ptitsyn LR. 2005. Identification of Escherichia coli K12 YdcW protein as a gamma-aminobutyraldehyde dehydrogenase. FEBS Lett, 579(19):4107-12.

4. Samsonova NN, Smirnov SV, Altman IB, Ptitsyn LR 2003. Molecular cloning and characterization of Escherichia coli K12 ygjG gene. BMC Microbiol, 3(1):2